An enzyme

[Reaction]
* acetyl-CoA + n malonyl-CoA + 2n NADPH + 2n H+ = a long-chain fatty acid + (n+1) CoA + n CO2 + 2n NADP+

[Reactions in KEGG]
* (3R)-3-Hydroxybutanoyl-[acyl-carrier protein] + NADP+ <=> Acetoacetyl-[acp] + NADPH + H+ (R04533)
* (3R)-3-Hydroxydecanoyl-[acyl-carrier protein] + NADP+ <=> 3-Oxodecanoyl-[acp] + NADPH (R04534)
* (3R)-3-Hydroxyoctanoyl-[acyl-carrier protein] + NADP+ <=> 3-Oxooctanoyl-[acp] + NADPH + H+ (R04536)
* (3R)-3-Hydroxypalmitoyl-[acyl-carrier protein] + NADP+ <=> 3-Oxohexadecanoyl-[acp] + NADPH + H+ (R04543)
* (3R)-3-Hydroxytetradecanoyl-[acyl-carrier protein] + NADP+ <=> 3-Oxotetradecanoyl-[acp] + NADPH + H+ (R04566)
* (3R)-3-Hydroxyhexanoyl-[acyl-carrier protein] + NADP+ <=> 3-Oxohexanoyl-[acp] + NADPH + H+ (R04953)
* (3R)-3-Hydroxydodecanoyl-[acyl-carrier protein] + NADP+ <=> 3-Oxododecanoyl-[acp] + NADPH + H+ (R04964)
* Butyryl-[acp] + NADP+ <=> But-2-enoyl-[acyl-carrier protein] + NADPH + H+ (R04430)
* Dodecanoyl-[acyl-carrier protein] + NADP+ <=> trans-Dodec-2-enoyl-[acp] + NADPH + H+ (R04725)
* Hexanoyl-[acp] + NADP+ <=> trans-Hex-2-enoyl-[acp] + NADPH + H+ (R04956)
* Octanoyl-[acp] + NADP+ <=> trans-Oct-2-enoyl-[acp] + NADPH + H+ (R04959)
* Decanoyl-[acp] + NADP+ <=> trans-Dec-2-enoyl-[acp] + NADPH + H+ (R04962)
* Tetradecanoyl-[acp] + NADP+ <=> trans-Tetradec-2-enoyl-[acp] + NADPH + H+ (R04967)
* Hexadecanoyl-[acp] + NADP+ <=> trans-Hexadec-2-enoyl-[acp] + NADPH + H+ (R04970)
* Acetyl-[acyl-carrier protein] + Malonyl-[acyl-carrier protein] <=> Acetoacetyl-[acp] + CO2 + Acyl-carrier protein (R04355)
* Dodecanoyl-[acyl-carrier protein] + Malonyl-[acyl-carrier protein] <=> 3-Oxotetradecanoyl-[acp] + CO2 + Acyl-carrier protein (R04726)
* Butyryl-[acp] + Malonyl-[acyl-carrier protein] <=> 3-Oxohexanoyl-[acp] + CO2 + Acyl-carrier protein (R04952)
* Hexanoyl-[acp] + Malonyl-[acyl-carrier protein] <=> 3-Oxooctanoyl-[acp] + CO2 + Acyl-carrier protein (R04957)
* Octanoyl-[acp] + Malonyl-[acyl-carrier protein] <=> 3-Oxodecanoyl-[acp] + CO2 + Acyl-carrier protein (R04960)
* Decanoyl-[acp] + Malonyl-[acyl-carrier protein] <=> 3-Oxododecanoyl-[acp] + CO2 + Acyl-carrier protein (R04963)
* Tetradecanoyl-[acp] + Malonyl-[acyl-carrier protein] <=> 3-Oxohexadecanoyl-[acp] + CO2 + Acyl-carrier protein (R04968)
* Acetyl-CoA + Acyl-carrier protein <=> CoA + Acetyl-[acyl-carrier protein] (R01624)
* Malonyl-CoA + Acyl-carrier protein <=> CoA + Malonyl-[acyl-carrier protein] (R01626)
* Hexadecanoyl-[acp] + H2O <=> Acyl-carrier protein + Hexadecanoic acid (R01706)
* (3R)-3-Hydroxybutanoyl-[acyl-carrier protein] <=> But-2-enoyl-[acyl-carrier protein] + H2O (R04428)
* (3R)-3-Hydroxydecanoyl-[acyl-carrier protein] <=> trans-Dec-2-enoyl-[acp] + H2O (R04535)
* (3R)-3-Hydroxyoctanoyl-[acyl-carrier protein] <=> trans-Oct-2-enoyl-[acp] + H2O (R04537)
* (3R)-3-Hydroxypalmitoyl-[acyl-carrier protein] <=> trans-Hexadec-2-enoyl-[acp] + H2O (R04544)
* (3R)-3-Hydroxytetradecanoyl-[acyl-carrier protein] <=> trans-Tetradec-2-enoyl-[acp] + H2O (R04568)
* (3R)-3-Hydroxyhexanoyl-[acyl-carrier protein] <=> trans-Hex-2-enoyl-[acp] + H2O (R04954)
* (3R)-3-Hydroxydodecanoyl-[acyl-carrier protein] <=> trans-Dodec-2-enoyl-[acp] + H2O (R04965)
* Acetyl-CoA + n Malonyl-CoA + 2n NADPH + 2n H+ <=> Long-chain fatty acid + n CO2 + 2n NADP+ + (n+1) CoA + n H2O (R05188)

[Substrates]
* acetyl-CoA; malonyl-CoA; NADPH; H+

[Products]
* long-chain fatty acid; CoA; CO2; NADP+

[Pathways]
* Fatty acid biosynthesis (map00061)
* Metabolic pathways (map01100)

The enzyme described above: fatty-acid synthase system
EC 2.3.1.85
Class: Transferases > Acyltransferases > Transferring groups other than aminoacyl groups
Systematic name: acyl-CoA:malonyl-CoA C-acyltransferase (decarboxylating, oxoacyl- and enoyl-reducing and thioester-hydrolysing)
Also called: FASN (gene name); fatty-acid synthase

[Comment]
* The animal enzyme is a multi-functional protein catalysing the reactions of EC 2.3.1.38 [acyl-carrier-protein] S-acetyltransferase, EC 2.3.1.39 [acyl-carrier-protein] S-malonyltransferase, EC 2.3.1.41 beta-ketoacyl-[acyl-carrier-protein] synthase I, EC 1.1.1.100 3-oxoacyl-[acyl-carrier-protein] reductase, EC 4.2.1.59 3-hydroxyacyl-[acyl-carrier-protein] dehydratase, EC 1.3.1.39 enoyl-[acyl-carrier-protein] reductase (NADPH, Re-specific) and EC 3.1.2.14 oleoyl-[acyl-carrier-protein] hydrolase. cf. EC 2.3.1.86, fatty-acyl-CoA synthase system.

[Orthologs]
* fatty acid synthase, animal type (FASN, K00665): human FASN

[History]
* EC 2.3.1.85 created 1984, modified 2019

[References]
* Stoops JK et al. Physicochemical studies of the rat liver and adipose fatty acid synthetases. J Biol Chem 254:7418-26 (1979) PMID:457689
* Wakil SJ et al. Fatty acid synthesis and its regulation. Annu Rev Biochem 52:537-79 (1983) PMID:6137188
